Irani2015 - Genome-scale metabolic model of P.pastoris N-glycosylation (BioModels BIOMD0000001096): Mitochondrial transport
Organism: Komagataella pastoris
107 reactions and 25 genes.

1. dTTP mitochondrial peremease (r1189)
   dTTP_C10H17N2O14P3 [cytosol] <=> dTTP_C10H17N2O14P3 [mitochondrion]

2. (R)-2,3-Dihydroxy-3-methylpentanoate mitochondrial transport (r1190)
   (R)-2,3-Dihydroxy-3-methylpentanoate_C6H12O4 [mitochondrion] <=> (R)-2,3-Dihydroxy-3-methylpentanoate_C6H12O4 [cytosol]

3. Hydrogen sulfide mitochondrial permease (r1191)
   Hydrogen sulfide_H2S [mitochondrion] <=> Hydrogen sulfide_H2S [cytosol]

4. Water mitochondrial permease (r1192)
   H2O_H2O [mitochondrion] <=> H2O_H2O [cytosol]

5. H2O mitochondrial membrane diffusion (r1246)
   H2O_H2O [mitochondrion] <=> H2O_H2O [cytosol]

6. Mitochondrial pyrimidine nucleotide transporter (r1279)
   ADP_C10H15N5O10P2 [cytosol] + Orthophosphate_H3O4P [cytosol] + H+_H [cytosol] + ATP_C10H16N5O13P3 [mitochondrion] + H2O_H2O [mitochondrion] <=> ATP_C10H16N5O13P3 [cytosol] + H2O_H2O [cytosol] + H+_H [mitochondrion] + ADP_C10H15N5O10P2 [mitochondrion] + Orthophosphate_H3O4P [mitochondrion]
   Genes: (PAS_chr1-4_0423) or (PAS_chr4_0210)

7. Mitochondrial GTP/GDP transporter (r1219)
   H+_H [cytosol] + GDP_C10H15N5O11P2 [mitochondrion] + GTP_C10H16N5O14P3 [cytosol] <=> H+_H [mitochondrion] + GTP_C10H16N5O14P3 [mitochondrion] + GDP_C10H15N5O11P2 [cytosol]
   Genes: PAS_chr3_0255

8. Mitochondrial pyrimidine nucleotide transporter (r1259)
   H+_H [cytosol] + UTP_C9H15N2O15P3 [cytosol] + UMP_C9H13N2O9P [mitochondrion] <=> H+_H [mitochondrion] + UMP_C9H13N2O9P [cytosol] + UTP_C9H15N2O15P3 [mitochondrion]
   Genes: PAS_chr1-4_0423

9. Mitochondrial inner membrane transporter, transports oxaloacetate, sulfate, and thiosulfate (r1262)
   H+_H [cytosol] + Oxaloacetate_C4H4O5 [cytosol] <=> H+_H [mitochondrion] + Oxaloacetate_C4H4O5 [mitochondrion]
   Genes: PAS_chr1-1_0081

10. phosphate mitochondrial permease (r1265)
   Orthophosphate_H3O4P [cytosol] + H+_H [mitochondrion] <=> H+_H [cytosol] + Orthophosphate_H3O4P [mitochondrion]
   Genes: PAS_chr1-4_0615

11. (S)-Lactate mitochondrial transport (r1286)
   (S)-Lactate_C3H6O3 [cytosol] + H+_H [mitochondrion] <=> H+_H [cytosol] + (S)-Lactate_C3H6O3 [mitochondrion]

12. Ornithine transporter of the mitochondrial inner membrane, exports ornithine from mitochondria as pa (r1287)
   H+_H [mitochondrion] + L-Ornithine_C5H12N2O2 [cytosol] <=> H+_H [cytosol] + L-Ornithine_C5H12N2O2 [mitochondrion]
   Genes: (PAS_chr2-1_0530) or (PAS_chr3_0100)

13. (R)-Lactate mitochondrial transport (r1294)
   H+_H [mitochondrion] + (R)-Lactate_C3H6O3 [cytosol] <=> H+_H [cytosol] + (R)-Lactate_C3H6O3 [mitochondrion]

14. phosphate/succinate mitochondrial shuttle (r1268)
   Orthophosphate_H3O4P [mitochondrion] + Succinate_C4H6O4 [cytosol] <=> Orthophosphate_H3O4P [cytosol] + Succinate_C4H6O4 [mitochondrion]
   Genes: PAS_chr2-1_0166

15. Mitochondrial succinate-fumarate transporter (r1267)
   Fumarate_C4H4O4 [mitochondrion] + Succinate_C4H6O4 [cytosol] <=> Succinate_C4H6O4 [mitochondrion] + Fumarate_C4H4O4 [cytosol]
   Genes: (PAS_chr4_0877) or (PAS_chr4_0688) or (PAS_chr2-1_0166)

16. malate/succinate mitochondrial shuttle (r1269)
   (S)-Malate_C4H6O5 [cytosol] + Succinate_C4H6O4 [mitochondrion] <=> (S)-Malate_C4H6O5 [mitochondrion] + Succinate_C4H6O4 [cytosol]
   Genes: (PAS_chr1-1_0401) or (PAS_chr4_0877)

17. Mitochondrial dicarboxylate carrier, integral membrane protein (r1292)
   Orthophosphate_H3O4P [mitochondrion] + Succinate_C4H6O4 [cytosol] <=> Orthophosphate_H3O4P [cytosol] + Succinate_C4H6O4 [mitochondrion]
   Genes: PAS_chr4_0877

18. phosphate/malate mitochondrial shuttle (r1270)
   (S)-Malate_C4H6O5 [cytosol] + Orthophosphate_H3O4P [mitochondrion] <=> Orthophosphate_H3O4P [cytosol] + (S)-Malate_C4H6O5 [mitochondrion]
   Genes: PAS_chr1-1_0402

19. Mitochondrial inner membrane citrate transporter (r1272)
   (S)-Malate_C4H6O5 [cytosol] + Citrate_C6H8O7 [mitochondrion] <=> (S)-Malate_C4H6O5 [mitochondrion] + Citrate_C6H8O7 [cytosol]
   Genes: (PAS_chr3_0177) or (PAS_chr1-4_0420) or (PAS_chr3_0769)

20. citrate/isocitrate mitochondrial shuttle (r1273)
   Isocitrate_C6H8O7 [mitochondrion] + Citrate_C6H8O7 [cytosol] <=> Citrate_C6H8O7 [mitochondrion] + Isocitrate_C6H8O7 [cytosol]
   Genes: (PAS_chr3_0177) or (PAS_chr3_0769)

21. Acyl-carrier protein mitochondrial transport (r1193)
   Acyl-carrier protein_HSR [cytosol] => Acyl-carrier protein_HSR [mitochondrion]

22. Acyl-carrier protein mitochondrial transport (r1221)
   Acyl-carrier protein_HSR [cytosol] <=> Acyl-carrier protein_HSR [mitochondrion]

23. dATP Mitochondrial permease (r1194)
   dATP_C10H16N5O12P3 [cytosol] <=> dATP_C10H16N5O12P3 [mitochondrion]

24. dGTP Mitochondrial permease (r1195)
   dGTP_C10H16N5O13P3 [cytosol] <=> dGTP_C10H16N5O13P3 [mitochondrion]

25. dCTP Mitochondrial permease (r1196)
   dCTP_C9H16N3O13P3 [cytosol] <=> dCTP_C9H16N3O13P3 [mitochondrion]

26. Glutathione disulfide Mitochondrial permease (r1197)
   Glutathione disulfide_C20H32N6O12S2 [cytosol] <=> Glutathione disulfide_C20H32N6O12S2 [mitochondrion]

27. Nicotinamine Mitochondrial permease (r1198)
   Nicotinamide_C6H6N2O [cytosol] <=> Nicotinamide_C6H6N2O [mitochondrion]

28. Nicotinamine Mitochondrial permease (r1199)
   Protoporphyrinogen IX_C34H40N4O4 [cytosol] <=> Protoporphyrinogen IX_C34H40N4O4 [mitochondrion]

29. all-trans-Hexaprenyl diphosphate Mitochondrial permease (r1200)
   all-trans-Hexaprenyl diphosphate_C30H52O7P2 [cytosol] <=> all-trans-Hexaprenyl diphosphate_C30H52O7P2 [mitochondrion]

30. 4-Hydroxybenzoate Mitochondrial permease (r1201)
   4-Hydroxybenzoate_C7H6O3 [cytosol] <=> 4-Hydroxybenzoate_C7H6O3 [mitochondrion]

31. Acetyl-CoA mitochondrial permease (r1202)
   Acetyl-CoA_C23H38N7O17P3S [mitochondrion] <=> Acetyl-CoA_C23H38N7O17P3S [cytosol]

32. Homoisocitrate mitochondrial transport (r1203)
   Homoisocitrate_C7H10O7 [mitochondrion] <=> Homoisocitrate_C7H10O7 [cytosol]

33. DNA michondrial permease (r1204)
   DNA_C10H17O8PR2(C5H8O5PR)n [mitochondrion] <=> DNA_C10H17O8PR2(C5H8O5PR)n [cytosol]

34. RNA michondrial permease (r1205)
   RNA_C10H18O13P2R2(C5H8O6PR)n [mitochondrion] <=> RNA_C10H18O13P2R2(C5H8O6PR)n [cytosol]

35. sn-Glycerol 3-phosphate mitochondrial transport (r1206)
   sn-Glycerol 3-phosphate_C3H9O6P [cytosol] <=> sn-Glycerol 3-phosphate_C3H9O6P [mitochondrion]

36. 2-acetolactate mitochondrial permease (r1207)
   2-Acetolactate_C5H8O4 [mitochondrion] <=> 2-Acetolactate_C5H8O4 [cytosol]

37. O-acetyl-L-homoserine mitochondrial permease (r1208)
   O-Acetyl-L-homoserine_C6H11NO4 [cytosol] <=> O-Acetyl-L-homoserine_C6H11NO4 [mitochondrion]

38. L-homoserine mitochondrial permease (r1209)
   L-Homoserine_C4H9NO3 [mitochondrion] <=> L-Homoserine_C4H9NO3 [cytosol]

39. L-aspartate mitochondrial permease (r1210)
   L-Aspartate_C4H7NO4 [cytosol] + L-Glutamate_C5H9NO4 [mitochondrion] <=> L-Glutamate_C5H9NO4 [cytosol] + L-Aspartate_C4H7NO4 [mitochondrion]
   Genes: (PAS_chr3_0434) or (PAS_chr4_0592)

40. orotate mitochondrial permease (r1211)
   Orotate_C5H4N2O4 [cytosol] <=> Orotate_C5H4N2O4 [mitochondrion]

41. L-Valine mitochondrial permease (r1212)
   L-Valine_C5H11NO2 [cytosol] <=> L-Valine_C5H11NO2 [mitochondrion]
   Genes: PAS_chr3_0434

42. L-asparagine mitochondrial permease (r1213)
   L-Asparagine_C4H8N2O3 [cytosol] <=> L-Asparagine_C4H8N2O3 [mitochondrion]
   Genes: PAS_chr3_0434

43. L-methionine mitochondrial permease (r1214)
   L-Methionine_C5H11NO2S [cytosol] <=> L-Methionine_C5H11NO2S [mitochondrion]
   Genes: PAS_chr3_0434

44. L-tryptophan mitochondrial permease (r1215)
   L-Tryptophan_C11H12N2O2 [cytosol] <=> L-Tryptophan_C11H12N2O2 [mitochondrion]
   Genes: PAS_chr3_0434

45. L-tyrosine mitochondrial permease (r1216)
   L-Tyrosine_C9H11NO3 [cytosol] <=> L-Tyrosine_C9H11NO3 [mitochondrion]
   Genes: PAS_chr3_0434

46. L-cysteine mitochondrial permease (r1217)
   L-Cysteine_C3H7NO2S [cytosol] <=> L-Cysteine_C3H7NO2S [mitochondrion]
   Genes: PAS_chr3_0434

47. L-glutamine mitochondrial permease (r1218)
   L-Glutamine_C5H10N2O3 [cytosol] <=> L-Glutamine_C5H10N2O3 [mitochondrion]
   Genes: PAS_chr3_0434

48. Sulfur mitochondrial transport (r1220)
   Sulfur_S [cytosol] <=> Sulfur_S [mitochondrion]

49. trasn,trans,cis-Geranylgeranyl diphosphate mitochondrial transport (r1222)
   trasn,trans,cis-Geranylgeranyl diphosphate [cytosol] <=> trasn,trans,cis-Geranylgeranyl diphosphate [mitochondrion]

50. 3-Methyl-2-oxobutanoic acid mitochondrial transport (r1223)
   3-Methyl-2-oxobutanoic acid_C5H8O3 [mitochondrion] <=> 3-Methyl-2-oxobutanoic acid_C5H8O3 [cytosol]

51. (S)-3-Methyl-2-oxopentanoic acid mitochondrial transport (r1224)
   (S)-3-Methyl-2-oxopentanoic acid_C6H10O3 [mitochondrion] <=> (S)-3-Methyl-2-oxopentanoic acid_C6H10O3 [cytosol]

52. (S)-1-Pyrroline-5-carboxylate mitochondrial transport (r1225)
   (S)-1-Pyrroline-5-carboxylate_C5H7NO2 [mitochondrion] <=> (S)-1-Pyrroline-5-carboxylate_C5H7NO2 [cytosol]

53. formyltetrahydrofolate mitochondrial permease (r1226)
   10-Formyltetrahydrofolate_C20H23N7O7 [cytosol] <=> 10-Formyltetrahydrofolate_C20H23N7O7 [mitochondrion]

54. 4-Methyl-2-oxopentanoate mitochondrial transport (r1227)
   4-Methyl-2-oxopentanoate_C6H10O3 [cytosol] <=> 4-Methyl-2-oxopentanoate_C6H10O3 [mitochondrion]

55. Acetoacetyl-CoA mitochondrial transport (r1228)
   Acetoacetyl-CoA_C25H40N7O18P3S [mitochondrion] => Acetoacetyl-CoA_C25H40N7O18P3S [cytosol]

56. 5,10-methenyltetrahydrofolate mitochondrial permease (r1229)
   5,10-Methenyltetrahydrofolate_C20H21N7O6 [cytosol] <=> 5,10-Methenyltetrahydrofolate_C20H21N7O6 [mitochondrion]

57. S-adenosylmethionine transporter of the mitochondrial inner membrane, member of the mitochondrial ca (r1230)
   S-Adenosyl-L-methionine_C15H22N6O5S [cytosol] <=> S-Adenosyl-L-methionine_C15H22N6O5S [mitochondrion]
   Genes: PAS_chr3_0036

58. S-adenosyl-L-homocysteine mitochondrial permease (r1231)
   S-Adenosyl-L-homocysteine_C14H20N6O5S [cytosol] <=> S-Adenosyl-L-homocysteine_C14H20N6O5S [mitochondrion]

59. (S)-3-hydroxy-3-methylglutaryl-CoA mitochondrial permease (r1232)
   (S)-3-Hydroxy-3-methylglutaryl-CoA_C27H44N7O20P3S [cytosol] <=> (S)-3-Hydroxy-3-methylglutaryl-CoA_C27H44N7O20P3S [mitochondrion]

60. dihydrofolate mitochondrial permease (r1233)
   Dihydrofolate_C19H21N7O6 [cytosol] <=> Dihydrofolate_C19H21N7O6 [mitochondrion]

61. propionate mitochondrial permease (r1234)
   Propionate_C3H6O2 [cytosol] <=> Propionate_C3H6O2 [mitochondrion]

62. tetrahydrofolate mitochondrial permease (r1235)
   Tetrahydrofolate_C19H23N7O6 [cytosol] <=> Tetrahydrofolate_C19H23N7O6 [mitochondrion]

63. 2-isopropylmalate mitochondrial permease (r1236)
   2-Isopropylmalate_C7H12O5 [cytosol] <=> 2-Isopropylmalate_C7H12O5 [mitochondrion]

64. Glutathione mitochondrial transport (r1237)
   Glutathione_C10H17N3O6S [mitochondrion] <=> Glutathione_C10H17N3O6S [cytosol]

65. L-kynurenine mitochondrial permease (r1238)
   L-Kynurenine_C10H12N2O3 [cytosol] <=> L-Kynurenine_C10H12N2O3 [mitochondrion]

66. lactaldehyd mitochondrial permease (r1239)
   Lactaldehyde_C3H6O2 [cytosol] <=> Lactaldehyde_C3H6O2 [mitochondrion]

67. 5-methyltetrahydrofolate mitochondrial permease (r1240)
   5-Methyltetrahydrofolate_C20H25N7O6 [cytosol] <=> 5-Methyltetrahydrofolate_C20H25N7O6 [mitochondrion]

68. 2-dehydropantoate mitochondrial permease (r1241)
   2-Dehydropantoate_C6H10O4 [cytosol] <=> 2-Dehydropantoate_C6H10O4 [mitochondrion]

69. O-acetyl-L-serine mitochondrial permease (r1242)
   O-Acetyl-L-serine_C5H9NO4 [cytosol] <=> O-Acetyl-L-serine_C5H9NO4 [mitochondrion]

70. N2-acetyl-L-ornithine mitochondrial permease (r1243)
   N-Acetylornithine_C7H14N2O3 [cytosol] <=> N-Acetylornithine_C7H14N2O3 [mitochondrion]

71. 2-oxobutanoate mitochondrial permease (r1244)
   2-Oxobutanoate_C4H6O3 [cytosol] <=> 2-Oxobutanoate_C4H6O3 [mitochondrion]

72. L-Alanine mitochondrial permease (r1245)
   L-Alanine_C3H7NO2 [cytosol] <=> L-Alanine_C3H7NO2 [mitochondrion]
   Genes: PAS_chr3_0434

73. 2-phenylethanol mitochondrial membrane diffusion (r1247)
   2-Phenylethanol_C8H10O [cytosol] <=> 2-Phenylethanol_C8H10O [mitochondrion]

74. Phosphatidylserine mitochondrial transport (r1248)
   Phosphatidylserine_C8H12NO10PR2 [cytosol] <=> Phosphatidylserine_C8H12NO10PR2 [mitochondrion]

75. CO2 mitochondrial membrane diffusion (r1249)
   CO2_CO2 [mitochondrion] <=> CO2_CO2 [cytosol]

76. ethanol mitochondrial membrane diffusion (r1250)
   Ethanol_C2H6O [cytosol] <=> Ethanol_C2H6O [mitochondrion]

77. acetaldehyde mitochondrial membrane diffusion (r1251)
   Acetaldehyde_C2H4O [cytosol] <=> Acetaldehyde_C2H4O [mitochondrion]

78. acetate mitochondrial membrane diffusion (r1252)
   Acetate_C2H4O2 [cytosol] <=> Acetate_C2H4O2 [mitochondrion]

79. acetoacetate mitochondrial membrane diffusion (r1253)
   Acetoacetate_C4H6O3 [cytosol] <=> Acetoacetate_C4H6O3 [mitochondrion]

80. NH3 mitochondrial membrane diffusion (r1254)
   NH3_H3N [cytosol] <=> NH3_H3N [mitochondrion]

81. H2S mitochondrial membrane diffusion (r1255)
   H2S_H2S [cytosol] <=> H2S_H2S [mitochondrion]
   Genes: PAS_chr1-1_0081

82. Mitochondrial NAD+ transporter, involved in the transport of NAD+ into the mitochondria (r1256)
   NAD+_C21H27N7O14P2 [cytosol] <=> NAD+_C21H27N7O14P2 [mitochondrion]
   Genes: (PAS_chr2-1_0419) or (PAS_chr3_0099)

83. Mitochondrial carrier protein involved in the accumulation of CoA in the mitochondrial matrix (r1257)
   CoA_C21H36N7O16P3S [cytosol] <=> CoA_C21H36N7O16P3S [mitochondrion]
   Genes: PAS_chr1-3_0250

84. Phosphatidylethanolamine mitochondrial transport (r1258)
   Phosphatidylethanolamine_C7H12NO8PR2 [mitochondrion] <=> Phosphatidylethanolamine_C7H12NO8PR2 [cytosol]

85. Exports 2-oxoadipate and 2-oxoglutarate from the mitochond (r1260)
   2-Oxoglutarate_C5H6O5 [cytosol] + 2-Oxoadipate_C6H8O5 [mitochondrion] <=> 2-Oxoglutarate_C5H6O5 [mitochondrion] + 2-Oxoadipate_C6H8O5 [cytosol]
   Genes: PAS_chr3_0040

86. Mitochondrial membrane transporter (r1261)
   2-(alpha-Hydroxyethyl)thiamine diphosphate_C14H23N4O8P2S [cytosol] <=> 2-(alpha-Hydroxyethyl)thiamine diphosphate_C14H23N4O8P2S [mitochondrion]
   Genes: PAS_chr3_0756

87. (R)-2-Hydroxybutane-1,2,4-tricarboxylate mitochondrial transport (r1263)
   (R)-2-Hydroxybutane-1,2,4-tricarboxylate_C7H10O7 [cytosol] <=> (R)-2-Hydroxybutane-1,2,4-tricarboxylate_C7H10O7 [mitochondrion]

88. Protein required for transport of flavin adenine dinucleotide (FAD) (r1264)
   FAD_C27H33N9O15P2 [cytosol] + FMN_C17H21N4O9P [mitochondrion] <=> FAD_C27H33N9O15P2 [mitochondrion] + FMN_C17H21N4O9P [cytosol]
   Genes: PAS_chr3_0429

89. (S)-Methylmalonate semialdehyde transport to the mitochondria (r1266)
   (S)-Methylmalonate semialdehyde_C4H6O3 [cytosol] <=> (S)-Methylmalonate semialdehyde_C4H6O3 [mitochondrion]

90. coproporphyrinogen III mitochondrial permease (r1271)
   Coproporphyrinogen III_C36H44N4O8 [cytosol] <=> Coproporphyrinogen III_C36H44N4O8 [mitochondrion]

91. Hexadecanoic acid mitochondrial transport (r1274)
   Hexadecanoic acid_C16H32O2 [mitochondrion] <=> Hexadecanoic acid_C16H32O2 [cytosol]

92. Octadecanoic acid mitochondrial transport (r1275)
   Octadecanoic acid_C18H36O2 [mitochondrion] <=> Octadecanoic acid_C18H36O2 [cytosol]

93. Tetradecanoic acid mitochondrial transport (r1276)
   Tetradecanoic acid_C14H28O2 [mitochondrion] <=> Tetradecanoic acid_C14H28O2 [cytosol]

94. Oxygen mitochondrial transport (r1277)
   Oxygen_O2 [cytosol] <=> Oxygen_O2 [mitochondrion]

95. Dodecanoic acid mitochondrial transport (r1278)
   Dodecanoic acid_C12H24O2 [mitochondrion] <=> Dodecanoic acid_C12H24O2 [cytosol]

96. acetylcarnitine/carnitine mitochondrial shuttle (r1280)
   O-Acetylcarnitine_C9H17NO4 [mitochondrion] + Carnitine_C7H16NO3 [cytosol] <=> Carnitine_C7H16NO3 [mitochondrion] + O-Acetylcarnitine_C9H17NO4 [cytosol]
   Genes: PAS_chr3_0069

97. 5-aminolevulinate mitochondrial permease (r1281)
   5-Aminolevulinate_C5H9NO3 [mitochondrion] <=> 5-Aminolevulinate_C5H9NO3 [cytosol]

98. Fe2+ mitochondrial transport (r1282)
   Fe2+_Fe [cytosol] <=> Fe2+_Fe [mitochondrion]

99. Glycerone phosphate mitochondrial transport (r1283)
   Glycerone phosphate_C3H7O6P [mitochondrion] <=> Glycerone phosphate_C3H7O6P [cytosol]

100. carbamoyl phosphate mitochondrial permease (r1284)
   Carbamoyl phosphate_CH4NO5P [cytosol] <=> Carbamoyl phosphate_CH4NO5P [mitochondrion]

101. glycine mitochondrial permease (r1285)
   Glycine_C2H5NO2 [cytosol] <=> Glycine_C2H5NO2 [mitochondrion]
   Genes: PAS_chr3_0434

102. L-Serine mitochondrial permease (r1288)
   L-Serine_C3H7NO3 [cytosol] <=> L-Serine_C3H7NO3 [mitochondrion]
   Genes: PAS_chr3_0434

103. dihydroorotate mitochondrial permease (r1289)
   (S)-Dihydroorotate_C5H6N2O4 [cytosol] <=> (S)-Dihydroorotate_C5H6N2O4 [mitochondrion]

104. L-isoleucine mitochondrial permease (r1290)
   L-Isoleucine_C6H13NO2 [cytosol] <=> L-Isoleucine_C6H13NO2 [mitochondrion]
   Genes: PAS_chr3_0434

105. Pyruvate mitochondrial permease (r1291)
   Pyruvate_C3H4O3 [cytosol] <=> Pyruvate_C3H4O3 [mitochondrion]

106. L-threonine mitochondrial permease (r1293)
   L-Threonine_C4H9NO3 [cytosol] <=> L-Threonine_C4H9NO3 [mitochondrion]
   Genes: PAS_chr3_0434

107. L-proline mitochondrial permease (r1295)
   L-Proline_C5H9NO2 [cytosol] <=> L-Proline_C5H9NO2 [mitochondrion]
   Genes: PAS_chr3_0434

Genes: PAS_chr3_0434, PAS_chr4_0592, PAS_chr3_0255, PAS_chr3_0036, PAS_chr1-1_0081, PAS_chr2-1_0419, PAS_chr3_0099, PAS_chr1-3_0250, PAS_chr1-4_0423, PAS_chr3_0040, PAS_chr3_0756, PAS_chr3_0429, PAS_chr1-4_0615, PAS_chr4_0877, PAS_chr4_0688, PAS_chr2-1_0166, PAS_chr1-1_0401, PAS_chr1-1_0402, PAS_chr3_0177, PAS_chr1-4_0420, PAS_chr3_0769, PAS_chr4_0210, PAS_chr3_0069, PAS_chr2-1_0530, PAS_chr3_0100